POLR3E (Homo sapiens): relations recorded in Comparative Toxicogenomics Database

POLR3E is affected by 17beta-hydroxy-5alpha-androstan-3-one [PMID 29581250]; 2,2',4,4'-Tetrabromodiphenyl ether [PMID 31675489]; 2,3,7,8-tetrachlorodibenzodioxine [PMID 21632981]; 2,4,6-tribromophenol [PMID 31675489]; 4,4'-sulfonyldiphenol [PMID 31601247]; 5-aza-2'-deoxycytidine [PMID 19194470]; CD437 [PMID 15059897]; FR900359 [PMID 37730182]; acrolein [PMID 32699268]; all-trans-retinoic acid [PMID 33167477]; alpha-pinene [PMID 32699268]; benzo[a]pyrene [PMID 30157460]; benzo[a]pyrene diol epoxide I [PMID 19150397, 26238291]; benzo[e]pyrene [PMID 30157460]; bisphenol A [PMID 21786754, 30903817, 31601247, 31675489]; bortezomib [PMID 20977926]; cadmium atom [PMID 35301059]; cisplatin [PMID 21791302]; cyclosporin A [PMID 25562108]; cylindrospermopsin [PMID 24921660]; ethyl methanesulfonate [PMID 23649840]; formaldehyde [PMID 23649840]; fulvestrant [PMID 31601247]; menadione [PMID 20044591]; methapyrilene [PMID 30157460].
POLR3E is affected by methotrexate [PMID 24449571]; methyl methanesulfonate [PMID 23649840]; methylarsonous acid [PMID 23487506]; ozone [PMID 32699268]; panobinostat [PMID 21791302]; temozolomide [PMID 31758290]; trichostatin A [PMID 28542535]; valproic acid [PMID 17292431, 25979313, 29154799]; volatile organic compound [PMID 32699268].